Chang2010_Reduced_Kidney_FBA (BioModels MODEL1011080004): Transport, Peroxisomal
Organism: Homo sapiens
21 reactions.

1. glyoxylatetransport,peroxisomal (GLXtp)
   Glyoxylate [cytoplasm] <=> Glyoxylate [peroxisome]

2. hydrogenperoxideperoxisomaltransportviadiffusion (H2O2tp)
   Hydrogen peroxide [cytoplasm] <=> Hydrogen peroxide [peroxisome]

3. coenzymeAtransport,peroxisomal (COAtp)
   CoA [cytoplasm] <=> CoA [peroxisome]

4. H2Otransport,peroxisomal (H2Otp)
   H2O [cytoplasm] <=> H2O [peroxisome]

5. ammoniaperoxisomaltransport (NH4tp)
   Ammonium [cytoplasm] <=> Ammonium [peroxisome]

6. O2transport,peroxisomal (O2tp)
   O2 [cytoplasm] <=> O2 [peroxisome]

7. Htransporter,peroxisome (Htx)
   H+ [cytoplasm] <=> H+ [peroxisome]

8. glycinepassivetransporttoperoxisome (GLYtp)
   Glycine [cytoplasm] <=> Glycine [peroxisome]

9. xanthinediffusioninperoxisome (XANtx)
   Xanthine [cytoplasm] => Xanthine [peroxisome]

10. pristcoaperoxisomaltransport (PRISTCOAtx)
   pristanoyl coa [peroxisome] <=> pristanoyl coa [cytoplasm]

11. pristperoxisomaltransport (PRISTtx)
   pristanic acid [peroxisome] <=> pristanic acid [cytoplasm]

12. NADHtransporter,peroxisome (NADHtpu)
   NADH [cytoplasm] => NADH [peroxisome]

13. NADtransporter,peroxisome (NADtpu)
   NADH [peroxisome] => NADH [cytoplasm]

14. fattyacidintracellulartransport (PMTCOAtx)
   Palmitoyl-CoA (n-C16:0CoA) [cytoplasm] <=> Palmitoyl-CoA (n-C16:0CoA) [peroxisome]

15. urateexportfromperoxisome (URATEtx)
   Urate [peroxisome] => Urate [cytoplasm]

16. acetaldehydeperoxisomaldiffusion (ACALDtx)
   Acetaldehyde [peroxisome] <=> Acetaldehyde [cytoplasm]

17. oxalatetransportoutofperoxisome (OXAtp)
   Oxalate [peroxisome] => Oxalate [cytoplasm]

18. glycolatetransportintoperoxisome (GLYCLTtp)
   Glycolate [cytoplasm] => Glycolate [peroxisome]

19. ethanolreversibleperoxisomaltransport (ETOHtx)
   Ethanol [cytoplasm] <=> Ethanol [peroxisome]

20. hdd2coaintracellulartransport (HDD2COAtx)
   trans-Hexadec-2-enoyl-CoA [cytoplasm] <=> trans-Hexadec-2-enoyl-CoA [peroxisome]

21. superoxideaniontransportviadiffusion(peroxisome) (O2Stx)
   Superoxide anion [cytoplasm] <=> Superoxide anion [peroxisome]